raffinose degradation locus of Bifidobacterium breve (PUL0232)
============================================================

Experimentally studied polysaccharide utilization locus (dbCAN-PUL).
Substrate: raffinose
Direction: degradation
Organism: Bifidobacterium breve
Genome: CP000303.1, 2337397-2344915
Loci: bbr_1865-bbr_1870
Evidence: microarray, electrophoretic mobility shift assay
PMID: 24705323
CAZyme families: GH36
Paper: Transcription of two adjacent carbohydrate utilization gene clusters in Bifidobacterium breve UCC2003 is controlled by LacI- and repressor open reading frame kinase (ROK)-type regulators. 24705323, Appl Environ Microbiol. 2014 Jun;80(12):3604-14. doi: 10.1128/AEM.00130-14.

Members of the genus Bifidobacterium are commonly found in the gastrointestinal tracts of mammals, including humans, where their growth is presumed to be dependent on various diet- and/or host-derived carbohydrates. To understand transcriptional control of bifidobacterial carbohydrate metabolism, we investigated two genetic carbohydrate utilization clusters dedicated to the metabolism of raffinose-type sugars and melezitose. Transcriptomic and gene inactivation approaches revealed that the raffinose utilization system is positively regulated by an activator protein, designated RafR. The gene cluster associated with melezitose metabolism was shown to be subject to direct negative control by a LacI-type transcriptional regulator, designated MelR1, in addition to apparent indirect negative control by means of a second LacI-type regulator, MelR2. In silico analysis, DNA-protein interaction, and primer extension studies revealed the MelR1 and MelR2 operator sequences, each of which is positioned just upstream of or overlapping the correspondingly regulated promoter sequences. Similar analyses identified the RafR binding operator sequence located upstream of the rafB promoter. This study indicates that transcriptional control of gene clusters involved in carbohydrate metabolism in bifidobacteria is subject to conserved regulatory systems, representing either positive or negative control.

Genes in order:

Bbr_1865, 1-867 (-): transporter, TC 3.A.1.1.28
Bbr_1866, 886-1833 (-): transporter, TC 3.A.1.1.28
Bbr_1867, 1855-3144 (-): signal transduction protein, SBP_bac_1
Bbr_1868, 3317-4525 (+): transcription factor, MarR
Bbr_1869 (aga), 4638-6953 (-): CAZyme, GH36
Bbr_1870 (mesJ), 7070-7519 (-): tRNA-specific adenosine deaminase